# g-TuRC complex
Type: complex
Organism: Homo sapiens
Identifier: SIGNOR-C282
Members: TUBGCP3, TUBGCP6, TUBGCP5, TUBGCP2, TUBGCP4

Targets:
- g-TuRC complex (complex) up-regulates the activity of TUBG1 by binding. PMID 31862189